# Neuropeptides
Organism: Homo sapiens
Source: HGNC, mainclass

Members (64):
1. ADCYAP1, ADM, ADM2, AGRP, AGT, APLN, AVP, CALCA, CALCB, CCK, CHGA, CRH, GAL, GALP, GAST, GHRH, GHRL, GIP, GNRH1, GNRH2, GRP, HCRT, IAPP, IGF1, IGF2, INS, KISS1, KNG1, LEP, MLN, NMS, NMU, NPB, NPFF, NPPA, NPPB, NPPC, NPS, NPVF, NPW, NPY, NTS, OXT, PDYN, PENK, PMCH, PNOC, POMC, PPY, PRL
2. PRLH, PTHLH, PYY, RLN1, RLN2, RLN3, SCT, SST, TRH, UCN, UCN2, UCN3, UTS2, VIP